Curated chemical-gene interactions, Comparative Toxicogenomics Database
Organism: Homo sapiens

The compound results in increased activity of protein:
- AR (PMID 16818248)

Interactions in context:
- the compound binds to and results in increased activity of AR protein (PMID 33049310)
- the compound inhibits the reaction [Metribolone results in increased activity of AR protein] (PMID 18324785)
- triclocarban promotes the reaction [the compound results in increased activity of AR protein] (PMID 20821581)
- the compound binds to and results in increased activity of ESR1 protein (PMID 33049310)
- the compound binds to and results in increased activity of NR1I2 protein (PMID 33049310)
- the compound binds to and results in increased activity of THRB protein (PMID 33049310)

Compound: Trenbolone Acetate (MeSH D014204)
